NIPSNAP2 (glioblastoma amplified sequence)
Signalling relations curated in SPIKE. Organism: Homo sapiens.

- Interacts with: GABARAPL2 (Y2H) [PMID 17145710, 17353931, 20562859]; MAP1LC3B [PMID 20562859]; GABARAPL1 [PMID 20562859]; CDH1 (Y2H) [PMID 17145710]